Relations of Homo sapiens SOX3 in Comparative Toxicogenomics Database, through Pathway Commons
Pathway Commons computed the links between genes from records about chemicals. Many just mean that two genes share a chemical or a treatment in the cited papers.

SOX3 has its expression controlled by EGF [PMID 24758408]; INS [PMID 28628672]; NOG [PMID 27188386]; RXRA [PMID 17005281].
SOX3 is affected by (+)-catechin [PMID 24763279]; 17beta-estradiol [PMID 19619570, 24758408, 32622090]; 2,2',4,4'-Tetrabromodiphenyl ether [PMID 31326446]; 2,3,7,8-tetrachlorodibenzodioxine [PMID 19619570]; 3,3',5,5'-tetrabromobisphenol A [PMID 31326446]; 3-isobutyl-1-methyl-7H-xanthine [PMID 28628672]; 4,4'-sulfonyldiphenol [PMID 25912373]; Enterolactone [PMID 19167446]; Resveratrol [PMID 19167446, 23557933]; Silver [PMID 26551752]; Tetrachlorobisphenol A [PMID 31326446]; Zinc deficiency [PMID 19071009]; aflatoxin B1 [PMID 27153756]; all-trans-retinoic acid [PMID 16604517, 17005281, 21934132]; arsenite(3-) [PMID 23974009]; benzo[a]pyrene [PMID 27901495]; bisphenol F [PMID 28628672]; camptothecin [PMID 30720231]; coumestrol [PMID 19167446]; cyclosporin A [PMID 27989131]; cytarabine [PMID 21198554]; decabromodiphenyl ether [PMID 31326446]; dexamethasone [PMID 28628672]; dorsomorphin [PMID 27188386]; entinostat [PMID 26272509, 27188386].
SOX3 is affected by indometacin [PMID 28628672]; panobinostat [PMID 26272509, 27188386]; phenylmercury acetate [PMID 26272509, 27188386]; silicon dioxide [PMID 25895662]; sodium arsenite [PMID 28589171]; temozolomide [PMID 31758290]; trichostatin A [PMID 24935251, 26272509, 27188386]; triclosan [PMID 30510588]; valproic acid [PMID 23179753, 24383497, 24935251, 26272509, 27188386, 29154799].